Kinetic measurements of one enzymatic reaction
Dictyostelium discoideum: fucosylgalactoside 3-alpha-galactosyltransferase (EC 2.4.1.37), agtA (Q54RP0). Source: Specificity of a soluble UDP-galactose: fucoside alpha1,3-galactosyltransferase that modifies the cytoplasmic glycoprotein Skp1 in Dictyostelium (PMID 15123660).
  - forward direction; rate law Michaelis-Menten; pH 7.4, 22 °C; concentration(UDP-D-galactose) 1e-06 to 5e-06 M, Vmax 1.944e-09 M s^-1, Km(alpha-L-Fucosyl-1,2-beta-D-galactosyl-1,3-alpha-N-acetylglycosyl-Skp1) 6e-06 M

Reaction: UDP-D-galactose + alpha-L-Fucosyl-1,2-beta-D-galactosyl-1,3-alpha-N-acetylglycosyl-Skp1 <-> UDP + alpha-D-Galactosyl-1,3-alpha-L-fucosyl-1,2-beta-D-galactosyl-1,3-alpha-N-acetylglycosyl-Skp1 (SABIO-RK)